Organism: Homo sapiens

Regulation collected from pathway and interaction resources:
1. PRKACA (cAMP-dependent protein kinase catalytic subunit alpha) activates [this gene product] [PhosphoSite, SIGNOR, iPTMnet; PMID 15680919]
2. Signalling regulators without a cited paper, each activates [this gene product]: TP63 [Wang]
3. AR (Androgen receptor) regulates transcription of [this gene product] [HTRIdb; PMID 20610535]
4. FOXP3 (Forkhead box protein P3) regulates transcription of [this gene product] [HTRIdb; PMID 20554955]
5. Phosphorylation at Ser289 by PRKACA [PhosphoSite, SIGNOR; PMID 15680919]

Intercellular roles and location: intracellular

Target: SEC14L2
Identifier: O76054
Protein name: SEC14-like protein 2